6-(4-hydroxy-3-(trifluoromethyl)phenyl)-1-naphthol
Homo sapiens, Comparative Toxicogenomics Database, MeSH C569669

6-(4-hydroxy-3-(trifluoromethyl)phenyl)-1-naphthol results in decreased activity of protein:
- HSD17B2 (PMID 21972996)

Interactions in context:
- 6-(4-hydroxy-3-(trifluoromethyl)phenyl)-1-naphthol inhibits the reaction [Estradiol binds to HSD17B2 protein] (PMID 21972996)
